UDP-N-acetyl-alpha-D-glucosamine biosynthesis in Escherichia coli O127:H6 (strain E2348/69 / EPEC)

Class: Nucleotide-sugar biosynthesis

Sub-pathway: N-acetyl-alpha-D-glucosamine 1-phosphate from alpha-D-glucosamine 6-phosphate (route II)
Step 2 of 2: Bifunctional protein GlmU, gene glmU (E2348C_4040), UniProt B7UMJ5, EC 2.7.7.23, 2.3.1.157
  alpha-D-glucosamine 1-phosphate + acetyl-CoA = N-acetyl-alpha-D-glucosamine 1-phosphate + CoA + H(+) [RHEA:13725]
  N-acetyl-alpha-D-glucosamine 1-phosphate + UTP + H(+) = UDP-N-acetyl-alpha-D-glucosamine + diphosphate [RHEA:13509]
  Cofactors: Mg(2+)
  Location: Cytoplasm
  Function: Catalyzes the last two sequential reactions in the de novo biosynthetic pathway for UDP-N-acetylglucosamine (UDP-GlcNAc). The C-terminal domain catalyzes the transfer of acetyl group from acetyl coenzyme A to glucosamine-1-phosphate (GlcN-1-P) to produce N-acetylglucosamine-1-phosphate (GlcNAc-1-P), which is converted into UDP-GlcNAc by the transfer of uridine 5-monophosphate (from uridine 5-triphosphate), a reaction catalyzed by the N-terminal domain.
  Evidence for the pathway: by sequence model

Sub-pathway: UDP-N-acetyl-alpha-D-glucosamine from N-acetyl-alpha-D-glucosamine 1-phosphate
Step 1 of 1: Bifunctional protein GlmU, gene glmU (E2348C_4040), UniProt B7UMJ5, EC 2.7.7.23, 2.3.1.157
  alpha-D-glucosamine 1-phosphate + acetyl-CoA = N-acetyl-alpha-D-glucosamine 1-phosphate + CoA + H(+) [RHEA:13725]
  N-acetyl-alpha-D-glucosamine 1-phosphate + UTP + H(+) = UDP-N-acetyl-alpha-D-glucosamine + diphosphate [RHEA:13509]
  Cofactors: Mg(2+)
  Location: Cytoplasm
  Function: Catalyzes the last two sequential reactions in the de novo biosynthetic pathway for UDP-N-acetylglucosamine (UDP-GlcNAc). The C-terminal domain catalyzes the transfer of acetyl group from acetyl coenzyme A to glucosamine-1-phosphate (GlcN-1-P) to produce N-acetylglucosamine-1-phosphate (GlcNAc-1-P), which is converted into UDP-GlcNAc by the transfer of uridine 5-monophosphate (from uridine 5-triphosphate), a reaction catalyzed by the N-terminal domain.
  Evidence for the pathway: by sequence model
